# hydrogen peroxide
Type: small molecule
Organism: Homo sapiens
Identifier: CHEBI:16240

Curated causal relations that act on it:
- SOD1 (Superoxide dismutase [Cu-Zn]) up-regulates the quantity of hydrogen peroxide (small molecule) by chemical modification.
  Evidence (PMID 29301787; Homo sapiens): Oxidative stress contributes to diabetes mellitus (DM)–induced endothelial dysfunction, which is one of the most common causes of cardiovascular morbidity and mortality.1,2 The major cellular defense against superoxide (O2•−) is SODs (superoxide dismutases), which consists of the SOD1 (cytoplasmic copper zinc SOD [Cu/ZnSOD]), the SOD2 (mitochondrial MnSOD), and the SOD3 (extracellular Cu/ZnSOD).
- SOD2 (Superoxide dismutase [Mn], mitochondrial) up-regulates the quantity of hydrogen peroxide (small molecule) by chemical modification.
  Evidence (PMID 29301787; Homo sapiens): Oxidative stress contributes to diabetes mellitus (DM)–induced endothelial dysfunction, which is one of the most common causes of cardiovascular morbidity and mortality.1,2 The major cellular defense against superoxide (O2•−) is SODs (superoxide dismutases), which consists of the SOD1 (cytoplasmic copper zinc SOD [Cu/ZnSOD]), the SOD2 (mitochondrial MnSOD), and the SOD3 (extracellular Cu/ZnSOD).
- SOD3 (Extracellular superoxide dismutase [Cu-Zn]) up-regulates the quantity of hydrogen peroxide (small molecule) by chemical modification.
  Evidence (PMID 29301787; Homo sapiens): Oxidative stress contributes to diabetes mellitus (DM)–induced endothelial dysfunction, which is one of the most common causes of cardiovascular morbidity and mortality.1,2 The major cellular defense against superoxide (O2•−) is SODs (superoxide dismutases), which consists of the SOD1 (cytoplasmic copper zinc SOD [Cu/ZnSOD]), the SOD2 (mitochondrial MnSOD), and the SOD3 (extracellular Cu/ZnSOD).